MNXR137574: trehalose-dimycolate-synthesis

Reaction: cis-methoxy1-trehalose-monomyclolate + alpha1-trehalose-monomyclolate = alpha,alpha-trehalose + trehalose-dimycolate--alpha-mycolate--methoxymycolate-tdm1
Not balanced or not checked.
Compounds:
- cis-methoxy1-trehalose-monomyclolate (MNXM11112; seedM:cpd16943)
- alpha1-trehalose-monomyclolate (MNXM6168; seedM:cpd16901)
- alpha,alpha-trehalose (MNXM1364185; chebi:16551), C12H22O11, charge 0, SMILES OC[C@H]1O[C@H](O[C@H]2O[C@H](CO)[C@@H](O)[C@H](O)[C@H]2O)[C@H](O)[C@@H](O)[C@@H]1O
- trehalose-dimycolate--alpha-mycolate--methoxymycolate-tdm1 (MNXM7831; seedM:cpd16978)

The same reaction in each source database:
- ModelSEED rxn13533 (trehalose-dimycolate-synthesis; TDMS1): alpha1-trehalose-monomyclolate + cis-methoxy1-trehalose-monomyclolate = TRHL + trehalose-dimycolate--alpha-mycolate--methoxymycolate-tdm1
